# MotD MotB (motD, PA1461); also called motB

Organism: Pseudomonas aeruginosa PAO1
Location: Cytoplasmic Membrane
General function: bacterial-type flagellum-dependent cell motility, bacterial-type flagellum-dependent swarming motility